11-Ketoetiocholanolone
KEGG compound C14552
Also called: 3alpha-Hydroxy-5beta-androstane-11,17-dione

[Properties]
  Formula: C19H28O3
  Exact mass: 304.2038
  Mol weight: 304.42

[Cross-references]
  CAS: 739-27-5
  PubChem: 17395552
  ChEBI: 34135
  J-GLOBAL: J104.141J
